Relations of Homo sapiens CYP21A2 in Comparative Toxicogenomics Database, through Pathway Commons
Gene-to-gene relations here were derived automatically, often by joining two papers through a shared chemical. They need not mean that one gene acts on the other.

CYP21A2 changes the state of AR [PMID 11956172, 17194026]; NR3C1 [PMID 11956172, 17194026].
CYP21A2 controls consumption of 17alpha-hydroxyprogesterone [PMID 1864962, 3038528, 3487786, 16541276, 18381579, 18381580 and 1 more]; physcion [PMID 29667811]; progesterone [PMID 1496017, 1864962, 3038528, 3267225, 3487786, 8518786 and 7 more].
CYP21A2 controls production of 11-deoxycorticosterone [PMID 1864962, 3038528, 3487786, 16541276, 17194026, 18381579 and 1 more].
CYP21A2 has its expression controlled by PPARA [PMID 19710929].
CYP21A2 has its state changed by CXCL8 [PMID 25435355, 28238931]; HSPA1A [PMID 25435355, 31730894].
CYP21A2 is affected by 1-nitropyrene [PMID 19041380]; 2,3,7,8-tetrabromodibenzodioxine [PMID 17447562]; 2,4,6-tribromophenol [PMID 17447562]; 2,6-dibromophenol [PMID 17447562]; 3,3',4,4',5-pentachlorobiphenyl [PMID 15703266, 16216300]; 3,3',5,5'-tetrabromobisphenol A [PMID 18313098]; 8-Br-cAMP [PMID 22079614, 22546480, 34896276]; 9,9-bis(4-hydroxyphenyl)fluorene [PMID 35987080]; Acetyl tributyl citrate [PMID 28235592]; HT-2 toxin [PMID 22982764]; Mitotane [PMID 22546480, 22966885]; N,N-diethyl-m-toluamide [PMID 27091632]; Resveratrol [PMID 23557933, 24875446]; T-2 toxin [PMID 22982764]; Triptolide [PMID 31557376]; acrylamide [PMID 32763439]; aflatoxin B1 [PMID 21641981]; apigenin [PMID 23370353]; aristolochic acid A [PMID 33212167]; benzo[a]pyrene [PMID 22316170, 24464499, 25435355, 27901495, 34015484]; benzofurans [PMID 17447562]; bifenthrin [PMID 34896276]; bisphenol F [PMID 26751127]; bucladesine [PMID 35987080]; colforsin daropate hydrochloride [PMID 16935330, 20726872, 21256172, 22446829, 23370353, 25871633 and 2 more].
CYP21A2 is affected by cyclosporin A [PMID 27989131]; daidzein [PMID 23370353]; deoxynivalenol [PMID 22982764]; enniatin [PMID 25625232]; fipronil [PMID 27091632]; flame retardant [PMID 17447562]; galaxolide [PMID 23084589]; ketoconazole [PMID 16935330, 17194026]; microcystin RR [PMID 19111056]; obeticholic acid [PMID 27939613]; paracetamol [PMID 21420995, 29067470]; perflubron [PMID 25871633]; perfluorooctane-1-sulfonic acid [PMID 23074026]; pirinixic acid [PMID 19710929]; polychlorinated dibenzodioxine [PMID 16650473]; polychlorobiphenyl [PMID 16650473]; polycyclic arene [PMID 16650473]; prochloraz [PMID 19733639]; torcetrapib [PMID 28235592]; tributylstannane [PMID 29549738]; triphenyltin analog [PMID 29549738]; tris(2-butoxyethyl) phosphate [PMID 29024780]; urethane [PMID 28818685]; valproic acid [PMID 19566492, 20726872, 29154799].